BioModels BIOMD0000000706: Smith2010 - Response of FOXO Transcription Factors to Post-Translational Modifications (with acetylation pathway) (part 3 of 3)

Organism: Eukaryota
Publication: PMID 20567500, doi:doi:10.1371/journal.pone.0011092
Annotated as: GO:0043687

127. degradation of Sod2 protein: cytoplasm_Sod2 [cytoplasm] => null [cytoplasm]
   rate = cytoplasm * Function_for_degradation_of_Sod2_protein(cytoplasm, cytoplasm_Sod2, kpdeg)
   with kpdeg = 0.0019

Rules and equations
- Foxo1_Pa0_tot = (cytoplasm_Foxo1_Pa0_Ac0_pUb0 * cytoplasm + nucleus_Foxo1_Pa0_Ac0_pUb0 * nucleus + dnabound_Foxo1_Pa0_Ac0_pUb0 * dnabound + cytoplasm_Foxo1_Pa0_Ac0_pUb1 * cytoplasm + nucleus_Foxo1_Pa0_Ac0_pUb1 * nucleus + dnabound_Foxo1_Pa0_Ac0_pUb1 * dnabound + cytoplasm_Foxo1_Pa0_Ac1_pUb0 * cytoplasm + nucleus_Foxo1_Pa0_Ac1_pUb0 * nucleus + dnabound_Foxo1_Pa0_Ac1_pUb0 * dnabound + cytoplasm_Foxo1_Pa0_Ac1_pUb1 * cytoplasm + nucleus_Foxo1_Pa0_Ac1_pUb1 * nucleus + dnabound_Foxo1_Pa0_Ac1_pUb1 * dnabound) / extracellular
- Foxo1_Pa1_tot = (cytoplasm_Foxo1_Pa1_Ac0_pUb0 * cytoplasm + nucleus_Foxo1_Pa1_Ac0_pUb0 * nucleus + dnabound_Foxo1_Pa1_Ac0_pUb0 * dnabound + cytoplasm_Foxo1_Pa1_Ac0_pUb1 * cytoplasm + nucleus_Foxo1_Pa1_Ac0_pUb1 * nucleus + dnabound_Foxo1_Pa1_Ac0_pUb1 * dnabound + cytoplasm_Foxo1_Pa1_Ac1_pUb0 * cytoplasm + nucleus_Foxo1_Pa1_Ac1_pUb0 * nucleus + dnabound_Foxo1_Pa1_Ac1_pUb0 * dnabound + cytoplasm_Foxo1_Pa1_Ac1_pUb1 * cytoplasm + nucleus_Foxo1_Pa1_Ac1_pUb1 * nucleus + dnabound_Foxo1_Pa1_Ac1_pUb1 * dnabound) / extracellular
- Foxo1_Ac0_tot = (cytoplasm_Foxo1_Pa0_Ac0_pUb0 * cytoplasm + nucleus_Foxo1_Pa0_Ac0_pUb0 * nucleus + dnabound_Foxo1_Pa0_Ac0_pUb0 * dnabound + cytoplasm_Foxo1_Pa0_Ac0_pUb1 * cytoplasm + nucleus_Foxo1_Pa0_Ac0_pUb1 * nucleus + dnabound_Foxo1_Pa0_Ac0_pUb1 * dnabound + cytoplasm_Foxo1_Pa1_Ac0_pUb0 * cytoplasm + nucleus_Foxo1_Pa1_Ac0_pUb0 * nucleus + dnabound_Foxo1_Pa1_Ac0_pUb0 * dnabound + cytoplasm_Foxo1_Pa1_Ac0_pUb1 * cytoplasm + nucleus_Foxo1_Pa1_Ac0_pUb1 * nucleus + dnabound_Foxo1_Pa1_Ac0_pUb1 * dnabound) / extracellular
- Foxo1_Ac1_tot = (cytoplasm_Foxo1_Pa0_Ac1_pUb0 * cytoplasm + nucleus_Foxo1_Pa0_Ac1_pUb0 * nucleus + dnabound_Foxo1_Pa0_Ac1_pUb0 * dnabound + cytoplasm_Foxo1_Pa0_Ac1_pUb1 * cytoplasm + nucleus_Foxo1_Pa0_Ac1_pUb1 * nucleus + dnabound_Foxo1_Pa0_Ac1_pUb1 * dnabound + cytoplasm_Foxo1_Pa1_Ac1_pUb0 * cytoplasm + nucleus_Foxo1_Pa1_Ac1_pUb0 * nucleus + dnabound_Foxo1_Pa1_Ac1_pUb0 * dnabound + cytoplasm_Foxo1_Pa1_Ac1_pUb1 * cytoplasm + nucleus_Foxo1_Pa1_Ac1_pUb1 * nucleus + dnabound_Foxo1_Pa1_Ac1_pUb1 * dnabound) / extracellular
- Foxo1_pUb0_tot = (cytoplasm_Foxo1_Pa0_Ac0_pUb0 * cytoplasm + nucleus_Foxo1_Pa0_Ac0_pUb0 * nucleus + dnabound_Foxo1_Pa0_Ac0_pUb0 * dnabound + cytoplasm_Foxo1_Pa0_Ac1_pUb0 * cytoplasm + nucleus_Foxo1_Pa0_Ac1_pUb0 * nucleus + dnabound_Foxo1_Pa0_Ac1_pUb0 * dnabound + cytoplasm_Foxo1_Pa1_Ac0_pUb0 * cytoplasm + nucleus_Foxo1_Pa1_Ac0_pUb0 * nucleus + dnabound_Foxo1_Pa1_Ac0_pUb0 * dnabound + cytoplasm_Foxo1_Pa1_Ac1_pUb0 * cytoplasm + nucleus_Foxo1_Pa1_Ac1_pUb0 * nucleus + dnabound_Foxo1_Pa1_Ac1_pUb0 * dnabound) / extracellular
- Foxo1_pUb1_tot = (cytoplasm_Foxo1_Pa0_Ac0_pUb1 * cytoplasm + nucleus_Foxo1_Pa0_Ac0_pUb1 * nucleus + dnabound_Foxo1_Pa0_Ac0_pUb1 * dnabound + cytoplasm_Foxo1_Pa0_Ac1_pUb1 * cytoplasm + nucleus_Foxo1_Pa0_Ac1_pUb1 * nucleus + dnabound_Foxo1_Pa0_Ac1_pUb1 * dnabound + cytoplasm_Foxo1_Pa1_Ac0_pUb1 * cytoplasm + nucleus_Foxo1_Pa1_Ac0_pUb1 * nucleus + dnabound_Foxo1_Pa1_Ac0_pUb1 * dnabound + cytoplasm_Foxo1_Pa1_Ac1_pUb1 * cytoplasm + nucleus_Foxo1_Pa1_Ac1_pUb1 * nucleus + dnabound_Foxo1_Pa1_Ac1_pUb1 * dnabound) / extracellular
- cytoplasm_Foxo1_tot = (cytoplasm_Foxo1_Pa0_Ac0_pUb0 * cytoplasm + cytoplasm_Foxo1_Pa0_Ac0_pUb1 * cytoplasm + cytoplasm_Foxo1_Pa0_Ac1_pUb0 * cytoplasm + cytoplasm_Foxo1_Pa0_Ac1_pUb1 * cytoplasm + cytoplasm_Foxo1_Pa1_Ac0_pUb0 * cytoplasm + cytoplasm_Foxo1_Pa1_Ac0_pUb1 * cytoplasm + cytoplasm_Foxo1_Pa1_Ac1_pUb0 * cytoplasm + cytoplasm_Foxo1_Pa1_Ac1_pUb1 * cytoplasm) / extracellular
- nucleus_Foxo1_tot = (nucleus_Foxo1_Pa0_Ac0_pUb0 * nucleus + nucleus_Foxo1_Pa0_Ac0_pUb1 * nucleus + nucleus_Foxo1_Pa0_Ac1_pUb0 * nucleus + nucleus_Foxo1_Pa0_Ac1_pUb1 * nucleus + nucleus_Foxo1_Pa1_Ac0_pUb0 * nucleus + nucleus_Foxo1_Pa1_Ac0_pUb1 * nucleus + nucleus_Foxo1_Pa1_Ac1_pUb0 * nucleus + nucleus_Foxo1_Pa1_Ac1_pUb1 * nucleus) / extracellular
- dnabound_Foxo1_tot = (dnabound_Foxo1_Pa0_Ac0_pUb0 * dnabound + dnabound_Foxo1_Pa0_Ac0_pUb1 * dnabound + dnabound_Foxo1_Pa0_Ac1_pUb0 * dnabound + dnabound_Foxo1_Pa0_Ac1_pUb1 * dnabound + dnabound_Foxo1_Pa1_Ac0_pUb0 * dnabound + dnabound_Foxo1_Pa1_Ac0_pUb1 * dnabound + dnabound_Foxo1_Pa1_Ac1_pUb0 * dnabound + dnabound_Foxo1_Pa1_Ac1_pUb1 * dnabound) / extracellular
- Foxo1_all = (cytoplasm_Foxo1_tot * extracellular + nucleus_Foxo1_tot * extracellular + dnabound_Foxo1_tot * extracellular) / extracellular
- Foxo1_all_rate = Foxo1_all / Metabolite_35

Functions
- Constant_flux__irreversible(v) = v
- Function_for_conversion_of_cytoplasm_Foxo1_Pa0_Ac0_pUb0_to_cytoplasm_Foxo1_Pa0_Ac0_pUb1_by_SCF(SCF, cytoplasm, cytoplasm_Foxo1_Pa0_Ac0_pUb0, kub) = cytoplasm_Foxo1_Pa0_Ac0_pUb0 * cytoplasm * SCF * cytoplasm * kub / cytoplasm
- Function_for_conversion_of_nucleus_Foxo1_Pa0_Ac0_pUb0_to_nucleus_Foxo1_Pa0_Ac0_pUb1_by_SCF(SCF, cytoplasm, kub, nucleus, nucleus_Foxo1_Pa0_Ac0_pUb0) = nucleus_Foxo1_Pa0_Ac0_pUb0 * nucleus * SCF * cytoplasm * kub
- Function_for_conversion_of_cytoplasm_Foxo1_Pa0_Ac1_pUb0_to_cytoplasm_Foxo1_Pa0_Ac1_pUb1_by_SCF(SCF, cytoplasm, cytoplasm_Foxo1_Pa0_Ac1_pUb0, kub) = cytoplasm_Foxo1_Pa0_Ac1_pUb0 * cytoplasm * SCF * cytoplasm * kub / cytoplasm
- Function_for_conversion_of_dnabound_Foxo1_Pa0_Ac0_pUb0_to_dnabound_Foxo1_Pa0_Ac0_pUb1_by_SCF(SCF, cytoplasm, dnabound, dnabound_Foxo1_Pa0_Ac0_pUb0, kub) = dnabound_Foxo1_Pa0_Ac0_pUb0 * dnabound * SCF * cytoplasm * kub
- Function_for_Synthesis(E2F1, cytoplasm, ksynth) = E2F1 * cytoplasm * ksynth / cytoplasm
- Function_for_transport_cytoplasm_Foxo1_Pa0_Ac0_pUb0_to_nucleus_Foxo1_Pa0_Ac0_pUb0(cytoplasm, cytoplasm_Foxo1_Pa0_Ac0_pUb0, ktr) = cytoplasm_Foxo1_Pa0_Ac0_pUb0 * cytoplasm * ktr
- Function_for_transport_nucleus_Foxo1_Pa0_Ac0_pUb0_to_cytoplasm_Foxo1_Pa0_Ac0_pUb0(ktr, nucleus, nucleus_Foxo1_Pa0_Ac0_pUb0) = nucleus_Foxo1_Pa0_Ac0_pUb0 * nucleus * ktr
- Function_for_transport_nucleus_Foxo1_Pa0_Ac0_pUb0_to_dnabound_Foxo1_Pa0_Ac0_pUb0(ktr, nucleus, nucleus_Foxo1_Pa0_Ac0_pUb0) = nucleus_Foxo1_Pa0_Ac0_pUb0 * nucleus * ktr
- Function_for_transport_dnabound_Foxo1_Pa0_Ac0_pUb0_to_nucleus_Foxo1_Pa0_Ac0_pUb0(dnabound, dnabound_Foxo1_Pa0_Ac0_pUb0, ktr) = dnabound_Foxo1_Pa0_Ac0_pUb0 * dnabound * ktr
- Function_for_transport_cytoplasm_Foxo1_Pa0_Ac0_pUb1_to_nucleus_Foxo1_Pa0_Ac0_pUb1(cytoplasm, cytoplasm_Foxo1_Pa0_Ac0_pUb1, ktr) = cytoplasm_Foxo1_Pa0_Ac0_pUb1 * cytoplasm * ktr
- Function_for_transport_nucleus_Foxo1_Pa0_Ac0_pUb1_to_cytoplasm_Foxo1_Pa0_Ac0_pUb1(ktr, nucleus, nucleus_Foxo1_Pa0_Ac0_pUb1) = nucleus_Foxo1_Pa0_Ac0_pUb1 * nucleus * ktr
- Function_for_transport_nucleus_Foxo1_Pa0_Ac0_pUb1_to_dnabound_Foxo1_Pa0_Ac0_pUb1(ktr, nucleus, nucleus_Foxo1_Pa0_Ac0_pUb1) = nucleus_Foxo1_Pa0_Ac0_pUb1 * nucleus * ktr
- Function_for_transport_dnabound_Foxo1_Pa0_Ac0_pUb1_to_nucleus_Foxo1_Pa0_Ac0_pUb1(dnabound, dnabound_Foxo1_Pa0_Ac0_pUb1, ktr) = dnabound_Foxo1_Pa0_Ac0_pUb1 * dnabound * ktr
- Function_for_transport_cytoplasm_Foxo1_Pa0_Ac1_pUb0_to_nucleus_Foxo1_Pa0_Ac1_pUb0(cytoplasm, cytoplasm_Foxo1_Pa0_Ac1_pUb0, ktr) = cytoplasm_Foxo1_Pa0_Ac1_pUb0 * cytoplasm * ktr
- Function_for_transport_nucleus_Foxo1_Pa0_Ac1_pUb0_to_cytoplasm_Foxo1_Pa0_Ac1_pUb0(ktr, nucleus, nucleus_Foxo1_Pa0_Ac1_pUb0) = nucleus_Foxo1_Pa0_Ac1_pUb0 * nucleus * ktr
- Function_for_transport_nucleus_Foxo1_Pa0_Ac1_pUb0_to_dnabound_Foxo1_Pa0_Ac1_pUb0(ktr, nucleus, nucleus_Foxo1_Pa0_Ac1_pUb0) = nucleus_Foxo1_Pa0_Ac1_pUb0 * nucleus * ktr
- Function_for_transport_dnabound_Foxo1_Pa0_Ac1_pUb0_to_nucleus_Foxo1_Pa0_Ac1_pUb0(dnabound, dnabound_Foxo1_Pa0_Ac1_pUb0, ktr) = dnabound_Foxo1_Pa0_Ac1_pUb0 * dnabound * ktr
- Function_for_transport_cytoplasm_Foxo1_Pa0_Ac1_pUb1_to_nucleus_Foxo1_Pa0_Ac1_pUb1(cytoplasm, cytoplasm_Foxo1_Pa0_Ac1_pUb1, ktr) = cytoplasm_Foxo1_Pa0_Ac1_pUb1 * cytoplasm * ktr
- Function_for_transport_nucleus_Foxo1_Pa0_Ac1_pUb1_to_cytoplasm_Foxo1_Pa0_Ac1_pUb1(ktr, nucleus, nucleus_Foxo1_Pa0_Ac1_pUb1) = nucleus_Foxo1_Pa0_Ac1_pUb1 * nucleus * ktr
- Function_for_transport_nucleus_Foxo1_Pa0_Ac1_pUb1_to_dnabound_Foxo1_Pa0_Ac1_pUb1(ktr, nucleus, nucleus_Foxo1_Pa0_Ac1_pUb1) = nucleus_Foxo1_Pa0_Ac1_pUb1 * nucleus * ktr
- Function_for_transport_dnabound_Foxo1_Pa0_Ac1_pUb1_to_nucleus_Foxo1_Pa0_Ac1_pUb1(dnabound, dnabound_Foxo1_Pa0_Ac1_pUb1, ktr) = dnabound_Foxo1_Pa0_Ac1_pUb1 * dnabound * ktr
- Function_for_transport_cytoplasm_Foxo1_Pa1_Ac0_pUb0_to_nucleus_Foxo1_Pa1_Ac0_pUb0(cytoplasm, cytoplasm_Foxo1_Pa1_Ac0_pUb0, ktr) = cytoplasm_Foxo1_Pa1_Ac0_pUb0 * cytoplasm * ktr
- Function_for_transport_nucleus_Foxo1_Pa1_Ac0_pUb0_to_cytoplasm_Foxo1_Pa1_Ac0_pUb0(ktr, nucleus, nucleus_Foxo1_Pa1_Ac0_pUb0) = nucleus_Foxo1_Pa1_Ac0_pUb0 * nucleus * ktr
- Function_for_transport_nucleus_Foxo1_Pa1_Ac0_pUb0_to_dnabound_Foxo1_Pa1_Ac0_pUb0(ktr, nucleus, nucleus_Foxo1_Pa1_Ac0_pUb0) = nucleus_Foxo1_Pa1_Ac0_pUb0 * nucleus * ktr
- Function_for_transport_dnabound_Foxo1_Pa1_Ac0_pUb0_to_nucleus_Foxo1_Pa1_Ac0_pUb0(dnabound, dnabound_Foxo1_Pa1_Ac0_pUb0, ktr) = dnabound_Foxo1_Pa1_Ac0_pUb0 * dnabound * ktr
- Function_for_transport_cytoplasm_Foxo1_Pa1_Ac0_pUb1_to_nucleus_Foxo1_Pa1_Ac0_pUb1(cytoplasm, cytoplasm_Foxo1_Pa1_Ac0_pUb1, ktr) = cytoplasm_Foxo1_Pa1_Ac0_pUb1 * cytoplasm * ktr
- Function_for_transport_nucleus_Foxo1_Pa1_Ac0_pUb1_to_cytoplasm_Foxo1_Pa1_Ac0_pUb1(ktr, nucleus, nucleus_Foxo1_Pa1_Ac0_pUb1) = nucleus_Foxo1_Pa1_Ac0_pUb1 * nucleus * ktr
- Function_for_transport_nucleus_Foxo1_Pa1_Ac0_pUb1_to_dnabound_Foxo1_Pa1_Ac0_pUb1(ktr, nucleus, nucleus_Foxo1_Pa1_Ac0_pUb1) = nucleus_Foxo1_Pa1_Ac0_pUb1 * nucleus * ktr
- Function_for_transport_dnabound_Foxo1_Pa1_Ac0_pUb1_to_nucleus_Foxo1_Pa1_Ac0_pUb1(dnabound, dnabound_Foxo1_Pa1_Ac0_pUb1, ktr) = dnabound_Foxo1_Pa1_Ac0_pUb1 * dnabound * ktr
- Function_for_transport_cytoplasm_Foxo1_Pa1_Ac1_pUb0_to_nucleus_Foxo1_Pa1_Ac1_pUb0(cytoplasm, cytoplasm_Foxo1_Pa1_Ac1_pUb0, ktr) = cytoplasm_Foxo1_Pa1_Ac1_pUb0 * cytoplasm * ktr
- Function_for_transport_nucleus_Foxo1_Pa1_Ac1_pUb0_to_cytoplasm_Foxo1_Pa1_Ac1_pUb0(ktr, nucleus, nucleus_Foxo1_Pa1_Ac1_pUb0) = nucleus_Foxo1_Pa1_Ac1_pUb0 * nucleus * ktr
- Function_for_transport_nucleus_Foxo1_Pa1_Ac1_pUb0_to_dnabound_Foxo1_Pa1_Ac1_pUb0(ktr, nucleus, nucleus_Foxo1_Pa1_Ac1_pUb0) = nucleus_Foxo1_Pa1_Ac1_pUb0 * nucleus * ktr
- Function_for_transport_dnabound_Foxo1_Pa1_Ac1_pUb0_to_nucleus_Foxo1_Pa1_Ac1_pUb0(dnabound, dnabound_Foxo1_Pa1_Ac1_pUb0, ktr) = dnabound_Foxo1_Pa1_Ac1_pUb0 * dnabound * ktr
- Function_for_transport_cytoplasm_Foxo1_Pa1_Ac1_pUb1_to_nucleus_Foxo1_Pa1_Ac1_pUb1(cytoplasm, cytoplasm_Foxo1_Pa1_Ac1_pUb1, ktr) = cytoplasm_Foxo1_Pa1_Ac1_pUb1 * cytoplasm * ktr
- Function_for_transport_nucleus_Foxo1_Pa1_Ac1_pUb1_to_cytoplasm_Foxo1_Pa1_Ac1_pUb1(ktr, nucleus, nucleus_Foxo1_Pa1_Ac1_pUb1) = nucleus_Foxo1_Pa1_Ac1_pUb1 * nucleus * ktr
- Function_for_transport_nucleus_Foxo1_Pa1_Ac1_pUb1_to_dnabound_Foxo1_Pa1_Ac1_pUb1(ktr, nucleus, nucleus_Foxo1_Pa1_Ac1_pUb1) = nucleus_Foxo1_Pa1_Ac1_pUb1 * nucleus * ktr
- Function_for_transport_dnabound_Foxo1_Pa1_Ac1_pUb1_to_nucleus_Foxo1_Pa1_Ac1_pUb1(dnabound, dnabound_Foxo1_Pa1_Ac1_pUb1, ktr) = dnabound_Foxo1_Pa1_Ac1_pUb1 * dnabound * ktr
- Function_for_conversion_of_cytoplasm_Foxo1_Pa0_Ac0_pUb0_to_cytoplasm_Foxo1_Pa1_Ac0_pUb0_by_Akt(Akt, cytoplasm, cytoplasm_Foxo1_Pa0_Ac0_pUb0, kkin) = cytoplasm_Foxo1_Pa0_Ac0_pUb0 * cytoplasm * Akt * cytoplasm * kkin / cytoplasm
- Function_for_conversion_of_nucleus_Foxo1_Pa0_Ac0_pUb0_to_nucleus_Foxo1_Pa1_Ac0_pUb0_by_Akt(Akt, cytoplasm, kkin, nucleus, nucleus_Foxo1_Pa0_Ac0_pUb0) = nucleus_Foxo1_Pa0_Ac0_pUb0 * nucleus * Akt * cytoplasm * kkin
- Function_for_conversion_of_dnabound_Foxo1_Pa0_Ac0_pUb0_to_dnabound_Foxo1_Pa1_Ac0_pUb0_by_Akt(Akt, cytoplasm, dnabound, dnabound_Foxo1_Pa0_Ac0_pUb0, kkin) = dnabound_Foxo1_Pa0_Ac0_pUb0 * dnabound * Akt * cytoplasm * kkin
- Function_for_conversion_of_cytoplasm_Foxo1_Pa0_Ac0_pUb1_to_cytoplasm_Foxo1_Pa1_Ac0_pUb1_by_Akt(Akt, cytoplasm, cytoplasm_Foxo1_Pa0_Ac0_pUb1, kkin) = cytoplasm_Foxo1_Pa0_Ac0_pUb1 * cytoplasm * Akt * cytoplasm * kkin / cytoplasm
- Function_for_conversion_of_nucleus_Foxo1_Pa0_Ac0_pUb1_to_nucleus_Foxo1_Pa1_Ac0_pUb1_by_Akt(Akt, cytoplasm, kkin, nucleus, nucleus_Foxo1_Pa0_Ac0_pUb1) = nucleus_Foxo1_Pa0_Ac0_pUb1 * nucleus * Akt * cytoplasm * kkin
- Function_for_conversion_of_dnabound_Foxo1_Pa0_Ac0_pUb1_to_dnabound_Foxo1_Pa1_Ac0_pUb1_by_Akt(Akt, cytoplasm, dnabound, dnabound_Foxo1_Pa0_Ac0_pUb1, kkin) = dnabound_Foxo1_Pa0_Ac0_pUb1 * dnabound * Akt * cytoplasm * kkin
- Function_for_conversion_of_cytoplasm_Foxo1_Pa0_Ac1_pUb0_to_cytoplasm_Foxo1_Pa1_Ac1_pUb0_by_Akt(Akt, cytoplasm, cytoplasm_Foxo1_Pa0_Ac1_pUb0, kkin) = cytoplasm_Foxo1_Pa0_Ac1_pUb0 * cytoplasm * Akt * cytoplasm * kkin / cytoplasm
- Function_for_conversion_of_nucleus_Foxo1_Pa0_Ac1_pUb0_to_nucleus_Foxo1_Pa1_Ac1_pUb0_by_Akt(Akt, cytoplasm, kkin, nucleus, nucleus_Foxo1_Pa0_Ac1_pUb0) = nucleus_Foxo1_Pa0_Ac1_pUb0 * nucleus * Akt * cytoplasm * kkin
- Function_for_conversion_of_dnabound_Foxo1_Pa0_Ac1_pUb0_to_dnabound_Foxo1_Pa1_Ac1_pUb0_by_Akt(Akt, cytoplasm, dnabound, dnabound_Foxo1_Pa0_Ac1_pUb0, kkin) = dnabound_Foxo1_Pa0_Ac1_pUb0 * dnabound * Akt * cytoplasm * kkin
- Function_for_conversion_of_cytoplasm_Foxo1_Pa0_Ac1_pUb1_to_cytoplasm_Foxo1_Pa1_Ac1_pUb1_by_Akt(Akt, cytoplasm, cytoplasm_Foxo1_Pa0_Ac1_pUb1, kkin) = cytoplasm_Foxo1_Pa0_Ac1_pUb1 * cytoplasm * Akt * cytoplasm * kkin / cytoplasm
- Function_for_conversion_of_nucleus_Foxo1_Pa0_Ac1_pUb1_to_nucleus_Foxo1_Pa1_Ac1_pUb1_by_Akt(Akt, cytoplasm, kkin, nucleus, nucleus_Foxo1_Pa0_Ac1_pUb1) = nucleus_Foxo1_Pa0_Ac1_pUb1 * nucleus * Akt * cytoplasm * kkin
- Function_for_conversion_of_dnabound_Foxo1_Pa0_Ac1_pUb1_to_dnabound_Foxo1_Pa1_Ac1_pUb1_by_Akt(Akt, cytoplasm, dnabound, dnabound_Foxo1_Pa0_Ac1_pUb1, kkin) = dnabound_Foxo1_Pa0_Ac1_pUb1 * dnabound * Akt * cytoplasm * kkin
- Function_for_conversion_of_cytoplasm_Foxo1_Pa0_Ac0_pUb0_to_cytoplasm_Foxo1_Pa1_Ac0_pUb0_by_SGK(SGK, cytoplasm, cytoplasm_Foxo1_Pa0_Ac0_pUb0, kkin) = cytoplasm_Foxo1_Pa0_Ac0_pUb0 * cytoplasm * SGK * cytoplasm * kkin / cytoplasm
- Function_for_conversion_of_nucleus_Foxo1_Pa0_Ac0_pUb0_to_nucleus_Foxo1_Pa1_Ac0_pUb0_by_SGK(SGK, cytoplasm, kkin, nucleus, nucleus_Foxo1_Pa0_Ac0_pUb0) = nucleus_Foxo1_Pa0_Ac0_pUb0 * nucleus * SGK * cytoplasm * kkin
- Function_for_conversion_of_dnabound_Foxo1_Pa0_Ac0_pUb0_to_dnabound_Foxo1_Pa1_Ac0_pUb0_by_SGK(SGK, cytoplasm, dnabound, dnabound_Foxo1_Pa0_Ac0_pUb0, kkin) = dnabound_Foxo1_Pa0_Ac0_pUb0 * dnabound * SGK * cytoplasm * kkin
- Function_for_conversion_of_cytoplasm_Foxo1_Pa0_Ac0_pUb1_to_cytoplasm_Foxo1_Pa1_Ac0_pUb1_by_SGK(SGK, cytoplasm, cytoplasm_Foxo1_Pa0_Ac0_pUb1, kkin) = cytoplasm_Foxo1_Pa0_Ac0_pUb1 * cytoplasm * SGK * cytoplasm * kkin / cytoplasm
- Function_for_conversion_of_nucleus_Foxo1_Pa0_Ac0_pUb1_to_nucleus_Foxo1_Pa1_Ac0_pUb1_by_SGK(SGK, cytoplasm, kkin, nucleus, nucleus_Foxo1_Pa0_Ac0_pUb1) = nucleus_Foxo1_Pa0_Ac0_pUb1 * nucleus * SGK * cytoplasm * kkin
- Function_for_conversion_of_dnabound_Foxo1_Pa0_Ac0_pUb1_to_dnabound_Foxo1_Pa1_Ac0_pUb1_by_SGK(SGK, cytoplasm, dnabound, dnabound_Foxo1_Pa0_Ac0_pUb1, kkin) = dnabound_Foxo1_Pa0_Ac0_pUb1 * dnabound * SGK * cytoplasm * kkin
- Function_for_conversion_of_cytoplasm_Foxo1_Pa0_Ac1_pUb0_to_cytoplasm_Foxo1_Pa1_Ac1_pUb0_by_SGK(SGK, cytoplasm, cytoplasm_Foxo1_Pa0_Ac1_pUb0, kkin) = cytoplasm_Foxo1_Pa0_Ac1_pUb0 * cytoplasm * SGK * cytoplasm * kkin / cytoplasm
- Function_for_conversion_of_nucleus_Foxo1_Pa0_Ac1_pUb0_to_nucleus_Foxo1_Pa1_Ac1_pUb0_by_SGK(SGK, cytoplasm, kkin, nucleus, nucleus_Foxo1_Pa0_Ac1_pUb0) = nucleus_Foxo1_Pa0_Ac1_pUb0 * nucleus * SGK * cytoplasm * kkin
- Function_for_conversion_of_dnabound_Foxo1_Pa0_Ac1_pUb0_to_dnabound_Foxo1_Pa1_Ac1_pUb0_by_SGK(SGK, cytoplasm, dnabound, dnabound_Foxo1_Pa0_Ac1_pUb0, kkin) = dnabound_Foxo1_Pa0_Ac1_pUb0 * dnabound * SGK * cytoplasm * kkin
- Function_for_conversion_of_cytoplasm_Foxo1_Pa0_Ac1_pUb1_to_cytoplasm_Foxo1_Pa1_Ac1_pUb1_by_SGK(SGK, cytoplasm, cytoplasm_Foxo1_Pa0_Ac1_pUb1, kkin) = cytoplasm_Foxo1_Pa0_Ac1_pUb1 * cytoplasm * SGK * cytoplasm * kkin / cytoplasm
- Function_for_conversion_of_nucleus_Foxo1_Pa0_Ac1_pUb1_to_nucleus_Foxo1_Pa1_Ac1_pUb1_by_SGK(SGK, cytoplasm, kkin, nucleus, nucleus_Foxo1_Pa0_Ac1_pUb1) = nucleus_Foxo1_Pa0_Ac1_pUb1 * nucleus * SGK * cytoplasm * kkin
- Function_for_conversion_of_dnabound_Foxo1_Pa0_Ac1_pUb1_to_dnabound_Foxo1_Pa1_Ac1_pUb1_by_SGK(SGK, cytoplasm, dnabound, dnabound_Foxo1_Pa0_Ac1_pUb1, kkin) = dnabound_Foxo1_Pa0_Ac1_pUb1 * dnabound * SGK * cytoplasm * kkin
- Function_for_conversion_of_cytoplasm_Foxo1_Pa1_Ac0_pUb0_to_cytoplasm_Foxo1_Pa0_Ac0_pUb0_by_PP2A(PP2A, cytoplasm, cytoplasm_Foxo1_Pa1_Ac0_pUb0, kdephos) = cytoplasm_Foxo1_Pa1_Ac0_pUb0 * cytoplasm * PP2A * cytoplasm * kdephos / cytoplasm
- Function_for_conversion_of_nucleus_Foxo1_Pa1_Ac0_pUb0_to_nucleus_Foxo1_Pa0_Ac0_pUb0_by_PP2A(PP2A, cytoplasm, kdephos, nucleus, nucleus_Foxo1_Pa1_Ac0_pUb0) = nucleus_Foxo1_Pa1_Ac0_pUb0 * nucleus * PP2A * cytoplasm * kdephos
- Function_for_conversion_of_dnabound_Foxo1_Pa1_Ac0_pUb0_to_dnabound_Foxo1_Pa0_Ac0_pUb0_by_PP2A(PP2A, cytoplasm, dnabound, dnabound_Foxo1_Pa1_Ac0_pUb0, kdephos) = dnabound_Foxo1_Pa1_Ac0_pUb0 * dnabound * PP2A * cytoplasm * kdephos
- Function_for_conversion_of_cytoplasm_Foxo1_Pa1_Ac0_pUb1_to_cytoplasm_Foxo1_Pa0_Ac0_pUb1_by_PP2A(PP2A, cytoplasm, cytoplasm_Foxo1_Pa1_Ac0_pUb1, kdephos) = cytoplasm_Foxo1_Pa1_Ac0_pUb1 * cytoplasm * PP2A * cytoplasm * kdephos / cytoplasm
- Function_for_conversion_of_nucleus_Foxo1_Pa1_Ac0_pUb1_to_nucleus_Foxo1_Pa0_Ac0_pUb1_by_PP2A(PP2A, cytoplasm, kdephos, nucleus, nucleus_Foxo1_Pa1_Ac0_pUb1) = nucleus_Foxo1_Pa1_Ac0_pUb1 * nucleus * PP2A * cytoplasm * kdephos
- Function_for_conversion_of_dnabound_Foxo1_Pa1_Ac0_pUb1_to_dnabound_Foxo1_Pa0_Ac0_pUb1_by_PP2A(PP2A, cytoplasm, dnabound, dnabound_Foxo1_Pa1_Ac0_pUb1, kdephos) = dnabound_Foxo1_Pa1_Ac0_pUb1 * dnabound * PP2A * cytoplasm * kdephos
- Function_for_conversion_of_cytoplasm_Foxo1_Pa1_Ac1_pUb0_to_cytoplasm_Foxo1_Pa0_Ac1_pUb0_by_PP2A(PP2A, cytoplasm, cytoplasm_Foxo1_Pa1_Ac1_pUb0, kdephos) = cytoplasm_Foxo1_Pa1_Ac1_pUb0 * cytoplasm * PP2A * cytoplasm * kdephos / cytoplasm
- Function_for_conversion_of_nucleus_Foxo1_Pa1_Ac1_pUb0_to_nucleus_Foxo1_Pa0_Ac1_pUb0_by_PP2A(PP2A, cytoplasm, kdephos, nucleus, nucleus_Foxo1_Pa1_Ac1_pUb0) = nucleus_Foxo1_Pa1_Ac1_pUb0 * nucleus * PP2A * cytoplasm * kdephos
- Function_for_conversion_of_dnabound_Foxo1_Pa1_Ac1_pUb0_to_dnabound_Foxo1_Pa0_Ac1_pUb0_by_PP2A(PP2A, cytoplasm, dnabound, dnabound_Foxo1_Pa1_Ac1_pUb0, kdephos) = dnabound_Foxo1_Pa1_Ac1_pUb0 * dnabound * PP2A * cytoplasm * kdephos
- Function_for_conversion_of_cytoplasm_Foxo1_Pa1_Ac1_pUb1_to_cytoplasm_Foxo1_Pa0_Ac1_pUb1_by_PP2A(PP2A, cytoplasm, cytoplasm_Foxo1_Pa1_Ac1_pUb1, kdephos) = cytoplasm_Foxo1_Pa1_Ac1_pUb1 * cytoplasm * PP2A * cytoplasm * kdephos / cytoplasm
- Function_for_conversion_of_nucleus_Foxo1_Pa1_Ac1_pUb1_to_nucleus_Foxo1_Pa0_Ac1_pUb1_by_PP2A(PP2A, cytoplasm, kdephos, nucleus, nucleus_Foxo1_Pa1_Ac1_pUb1) = nucleus_Foxo1_Pa1_Ac1_pUb1 * nucleus * PP2A * cytoplasm * kdephos
- Function_for_conversion_of_dnabound_Foxo1_Pa1_Ac1_pUb1_to_dnabound_Foxo1_Pa0_Ac1_pUb1_by_PP2A(PP2A, cytoplasm, dnabound, dnabound_Foxo1_Pa1_Ac1_pUb1, kdephos) = dnabound_Foxo1_Pa1_Ac1_pUb1 * dnabound * PP2A * cytoplasm * kdephos
- Function_for_conversion_of_nucleus_Foxo1_Pa0_Ac0_pUb0_to_nucleus_Foxo1_Pa0_Ac1_pUb0_by_CBPP300(CBPP300, cytoplasm, kacet, nucleus, nucleus_Foxo1_Pa0_Ac0_pUb0) = nucleus_Foxo1_Pa0_Ac0_pUb0 * nucleus * CBPP300 * cytoplasm * kacet
- Function_for_conversion_of_dnabound_Foxo1_Pa0_Ac0_pUb0_to_dnabound_Foxo1_Pa0_Ac1_pUb0_by_CBPP300(CBPP300, cytoplasm, dnabound, dnabound_Foxo1_Pa0_Ac0_pUb0, kacet) = dnabound_Foxo1_Pa0_Ac0_pUb0 * dnabound * CBPP300 * cytoplasm * kacet
- Function_for_conversion_of_nucleus_Foxo1_Pa0_Ac0_pUb1_to_nucleus_Foxo1_Pa0_Ac1_pUb1_by_CBPP300(CBPP300, cytoplasm, kacet, nucleus, nucleus_Foxo1_Pa0_Ac0_pUb1) = nucleus_Foxo1_Pa0_Ac0_pUb1 * nucleus * CBPP300 * cytoplasm * kacet
- Function_for_conversion_of_dnabound_Foxo1_Pa0_Ac0_pUb1_to_dnabound_Foxo1_Pa0_Ac1_pUb1_by_CBPP300(CBPP300, cytoplasm, dnabound, dnabound_Foxo1_Pa0_Ac0_pUb1, kacet) = dnabound_Foxo1_Pa0_Ac0_pUb1 * dnabound * CBPP300 * cytoplasm * kacet
- Function_for_conversion_of_nucleus_Foxo1_Pa0_Ac1_pUb0_to_nucleus_Foxo1_Pa0_Ac0_pUb0_by_SIRT1(SIRT1, cytoplasm, kdeac, nucleus, nucleus_Foxo1_Pa0_Ac1_pUb0) = nucleus_Foxo1_Pa0_Ac1_pUb0 * nucleus * SIRT1 * cytoplasm * kdeac
- Function_for_conversion_of_dnabound_Foxo1_Pa0_Ac1_pUb0_to_dnabound_Foxo1_Pa0_Ac0_pUb0_by_SIRT1(SIRT1, cytoplasm, dnabound, dnabound_Foxo1_Pa0_Ac1_pUb0, kdeac) = dnabound_Foxo1_Pa0_Ac1_pUb0 * dnabound * SIRT1 * cytoplasm * kdeac
- Function_for_conversion_of_nucleus_Foxo1_Pa0_Ac1_pUb1_to_nucleus_Foxo1_Pa0_Ac0_pUb1_by_SIRT1(SIRT1, cytoplasm, kdeac, nucleus, nucleus_Foxo1_Pa0_Ac1_pUb1) = nucleus_Foxo1_Pa0_Ac1_pUb1 * nucleus * SIRT1 * cytoplasm * kdeac
- Function_for_conversion_of_dnabound_Foxo1_Pa0_Ac1_pUb1_to_dnabound_Foxo1_Pa0_Ac0_pUb1_by_SIRT1(SIRT1, cytoplasm, dnabound, dnabound_Foxo1_Pa0_Ac1_pUb1, kdeac) = dnabound_Foxo1_Pa0_Ac1_pUb1 * dnabound * SIRT1 * cytoplasm * kdeac
- Function_for_conversion_of_nucleus_Foxo1_Pa1_Ac0_pUb0_to_nucleus_Foxo1_Pa1_Ac1_pUb0_by_CBPP300(CBPP300, cytoplasm, kacet, nucleus, nucleus_Foxo1_Pa1_Ac0_pUb0) = nucleus_Foxo1_Pa1_Ac0_pUb0 * nucleus * CBPP300 * cytoplasm * kacet
- Function_for_conversion_of_dnabound_Foxo1_Pa1_Ac0_pUb0_to_dnabound_Foxo1_Pa1_Ac1_pUb0_by_CBPP300(CBPP300, cytoplasm, dnabound, dnabound_Foxo1_Pa1_Ac0_pUb0, kacet) = dnabound_Foxo1_Pa1_Ac0_pUb0 * dnabound * CBPP300 * cytoplasm * kacet
- Function_for_conversion_of_nucleus_Foxo1_Pa1_Ac0_pUb1_to_nucleus_Foxo1_Pa1_Ac1_pUb1_by_CBPP300(CBPP300, cytoplasm, kacet, nucleus, nucleus_Foxo1_Pa1_Ac0_pUb1) = nucleus_Foxo1_Pa1_Ac0_pUb1 * nucleus * CBPP300 * cytoplasm * kacet
- Function_for_conversion_of_dnabound_Foxo1_Pa1_Ac0_pUb1_to_dnabound_Foxo1_Pa1_Ac1_pUb1_by_CBPP300(CBPP300, cytoplasm, dnabound, dnabound_Foxo1_Pa1_Ac0_pUb1, kacet) = dnabound_Foxo1_Pa1_Ac0_pUb1 * dnabound * CBPP300 * cytoplasm * kacet
- Function_for_conversion_of_nucleus_Foxo1_Pa1_Ac1_pUb0_to_nucleus_Foxo1_Pa1_Ac0_pUb0_by_SIRT1(SIRT1, cytoplasm, kdeac, nucleus, nucleus_Foxo1_Pa1_Ac1_pUb0) = nucleus_Foxo1_Pa1_Ac1_pUb0 * nucleus * SIRT1 * cytoplasm * kdeac
- Function_for_conversion_of_dnabound_Foxo1_Pa1_Ac1_pUb0_to_dnabound_Foxo1_Pa1_Ac0_pUb0_by_SIRT1(SIRT1, cytoplasm, dnabound, dnabound_Foxo1_Pa1_Ac1_pUb0, kdeac) = dnabound_Foxo1_Pa1_Ac1_pUb0 * dnabound * SIRT1 * cytoplasm * kdeac
- Function_for_conversion_of_nucleus_Foxo1_Pa1_Ac1_pUb1_to_nucleus_Foxo1_Pa1_Ac0_pUb1_by_SIRT1(SIRT1, cytoplasm, kdeac, nucleus, nucleus_Foxo1_Pa1_Ac1_pUb1) = nucleus_Foxo1_Pa1_Ac1_pUb1 * nucleus * SIRT1 * cytoplasm * kdeac
- Function_for_conversion_of_dnabound_Foxo1_Pa1_Ac1_pUb1_to_dnabound_Foxo1_Pa1_Ac0_pUb1_by_SIRT1(SIRT1, cytoplasm, dnabound, dnabound_Foxo1_Pa1_Ac1_pUb1, kdeac) = dnabound_Foxo1_Pa1_Ac1_pUb1 * dnabound * SIRT1 * cytoplasm * kdeac
- Function_for_conversion_of_nucleus_Foxo1_Pa0_Ac1_pUb0_to_nucleus_Foxo1_Pa0_Ac1_pUb1_by_SCF(SCF, cytoplasm, kub, nucleus, nucleus_Foxo1_Pa0_Ac1_pUb0) = nucleus_Foxo1_Pa0_Ac1_pUb0 * nucleus * SCF * cytoplasm * kub
- Function_for_conversion_of_dnabound_Foxo1_Pa0_Ac1_pUb0_to_dnabound_Foxo1_Pa0_Ac1_pUb1_by_SCF(SCF, cytoplasm, dnabound, dnabound_Foxo1_Pa0_Ac1_pUb0, kub) = dnabound_Foxo1_Pa0_Ac1_pUb0 * dnabound * SCF * cytoplasm * kub
- Function_for_conversion_of_cytoplasm_Foxo1_Pa1_Ac0_pUb0_to_cytoplasm_Foxo1_Pa1_Ac0_pUb1_by_SCF(SCF, cytoplasm, cytoplasm_Foxo1_Pa1_Ac0_pUb0, kub) = cytoplasm_Foxo1_Pa1_Ac0_pUb0 * cytoplasm * SCF * cytoplasm * kub / cytoplasm
- Function_for_conversion_of_nucleus_Foxo1_Pa1_Ac0_pUb0_to_nucleus_Foxo1_Pa1_Ac0_pUb1_by_SCF(SCF, cytoplasm, kub, nucleus, nucleus_Foxo1_Pa1_Ac0_pUb0) = nucleus_Foxo1_Pa1_Ac0_pUb0 * nucleus * SCF * cytoplasm * kub
- Function_for_conversion_of_dnabound_Foxo1_Pa1_Ac0_pUb0_to_dnabound_Foxo1_Pa1_Ac0_pUb1_by_SCF(SCF, cytoplasm, dnabound, dnabound_Foxo1_Pa1_Ac0_pUb0, kub) = dnabound_Foxo1_Pa1_Ac0_pUb0 * dnabound * SCF * cytoplasm * kub
- Function_for_conversion_of_cytoplasm_Foxo1_Pa1_Ac1_pUb0_to_cytoplasm_Foxo1_Pa1_Ac1_pUb1_by_SCF(SCF, cytoplasm, cytoplasm_Foxo1_Pa1_Ac1_pUb0, kub) = cytoplasm_Foxo1_Pa1_Ac1_pUb0 * cytoplasm * SCF * cytoplasm * kub / cytoplasm
- Function_for_conversion_of_nucleus_Foxo1_Pa1_Ac1_pUb0_to_nucleus_Foxo1_Pa1_Ac1_pUb1_by_SCF(SCF, cytoplasm, kub, nucleus, nucleus_Foxo1_Pa1_Ac1_pUb0) = nucleus_Foxo1_Pa1_Ac1_pUb0 * nucleus * SCF * cytoplasm * kub
- Function_for_conversion_of_dnabound_Foxo1_Pa1_Ac1_pUb0_to_dnabound_Foxo1_Pa1_Ac1_pUb1_by_SCF(SCF, cytoplasm, dnabound, dnabound_Foxo1_Pa1_Ac1_pUb0, kub) = dnabound_Foxo1_Pa1_Ac1_pUb0 * dnabound * SCF * cytoplasm * kub
- Function_for_degradation_of_cytoplasm_Foxo1_Pa0_Ac0_pUb1(Proteasome, cytoplasm, cytoplasm_Foxo1_Pa0_Ac0_pUb1, kdeg) = cytoplasm_Foxo1_Pa0_Ac0_pUb1 * cytoplasm * Proteasome * cytoplasm * kdeg / cytoplasm
- Function_for_degradation_of_cytoplasm_Foxo1_Pa0_Ac1_pUb1(Proteasome, cytoplasm, cytoplasm_Foxo1_Pa0_Ac1_pUb1, kdeg) = cytoplasm_Foxo1_Pa0_Ac1_pUb1 * cytoplasm * Proteasome * cytoplasm * kdeg / cytoplasm
- Function_for_degradation_of_cytoplasm_Foxo1_Pa1_Ac0_pUb1(Proteasome, cytoplasm, cytoplasm_Foxo1_Pa1_Ac0_pUb1, kdeg) = cytoplasm_Foxo1_Pa1_Ac0_pUb1 * cytoplasm * Proteasome * cytoplasm * kdeg / cytoplasm
- Function_for_degradation_of_cytoplasm_Foxo1_Pa1_Ac1_pUb1(Proteasome, cytoplasm, cytoplasm_Foxo1_Pa1_Ac1_pUb1, kdeg) = cytoplasm_Foxo1_Pa1_Ac1_pUb1 * cytoplasm * Proteasome * cytoplasm * kdeg / cytoplasm
- Function_for_transcription_of_inr_by_dnabound_Foxo1_Pa0_Ac0_pUb0(dnabound, dnabound_Foxo1_Pa0_Ac0_pUb0, ktranscr) = dnabound_Foxo1_Pa0_Ac0_pUb0 * dnabound * ktranscr
- Function_for_transcription_of_sod2_by_dnabound_Foxo1_Pa0_Ac0_pUb0(dnabound, dnabound_Foxo1_Pa0_Ac0_pUb0, ktranscr) = dnabound_Foxo1_Pa0_Ac0_pUb0 * dnabound * ktranscr
- Function_for_transcription_of_inr_by_dnabound_Foxo1_Pa0_Ac0_pUb1(dnabound, dnabound_Foxo1_Pa0_Ac0_pUb1, ktranscr) = dnabound_Foxo1_Pa0_Ac0_pUb1 * dnabound * ktranscr
- Function_for_transcription_of_sod2_by_dnabound_Foxo1_Pa0_Ac0_pUb1(dnabound, dnabound_Foxo1_Pa0_Ac0_pUb1, ktranscr) = dnabound_Foxo1_Pa0_Ac0_pUb1 * dnabound * ktranscr
- Function_for_transcription_of_inr_by_dnabound_Foxo1_Pa0_Ac1_pUb0(dnabound, dnabound_Foxo1_Pa0_Ac1_pUb0, ktranscr) = dnabound_Foxo1_Pa0_Ac1_pUb0 * dnabound * ktranscr
- Function_for_transcription_of_sod2_by_dnabound_Foxo1_Pa0_Ac1_pUb0(dnabound, dnabound_Foxo1_Pa0_Ac1_pUb0, ktranscr) = dnabound_Foxo1_Pa0_Ac1_pUb0 * dnabound * ktranscr
- Function_for_transcription_of_inr_by_dnabound_Foxo1_Pa0_Ac1_pUb1(dnabound, dnabound_Foxo1_Pa0_Ac1_pUb1, ktranscr) = dnabound_Foxo1_Pa0_Ac1_pUb1 * dnabound * ktranscr
- Function_for_transcription_of_sod2_by_dnabound_Foxo1_Pa0_Ac1_pUb1(dnabound, dnabound_Foxo1_Pa0_Ac1_pUb1, ktranscr) = dnabound_Foxo1_Pa0_Ac1_pUb1 * dnabound * ktranscr
- Function_for_transcription_of_inr_by_dnabound_Foxo1_Pa1_Ac0_pUb0(dnabound, dnabound_Foxo1_Pa1_Ac0_pUb0, ktranscr) = dnabound_Foxo1_Pa1_Ac0_pUb0 * dnabound * ktranscr
- Function_for_transcription_of_sod2_by_dnabound_Foxo1_Pa1_Ac0_pUb0(dnabound, dnabound_Foxo1_Pa1_Ac0_pUb0, ktranscr) = dnabound_Foxo1_Pa1_Ac0_pUb0 * dnabound * ktranscr
- Function_for_transcription_of_inr_by_dnabound_Foxo1_Pa1_Ac0_pUb1(dnabound, dnabound_Foxo1_Pa1_Ac0_pUb1, ktranscr) = dnabound_Foxo1_Pa1_Ac0_pUb1 * dnabound * ktranscr
- Function_for_transcription_of_sod2_by_dnabound_Foxo1_Pa1_Ac0_pUb1(dnabound, dnabound_Foxo1_Pa1_Ac0_pUb1, ktranscr) = dnabound_Foxo1_Pa1_Ac0_pUb1 * dnabound * ktranscr
- Function_for_transcription_of_inr_by_dnabound_Foxo1_Pa1_Ac1_pUb0(dnabound, dnabound_Foxo1_Pa1_Ac1_pUb0, ktranscr) = dnabound_Foxo1_Pa1_Ac1_pUb0 * dnabound * ktranscr
- Function_for_transcription_of_sod2_by_dnabound_Foxo1_Pa1_Ac1_pUb0(dnabound, dnabound_Foxo1_Pa1_Ac1_pUb0, ktranscr) = dnabound_Foxo1_Pa1_Ac1_pUb0 * dnabound * ktranscr
- Function_for_transcription_of_inr_by_dnabound_Foxo1_Pa1_Ac1_pUb1(dnabound, dnabound_Foxo1_Pa1_Ac1_pUb1, ktranscr) = dnabound_Foxo1_Pa1_Ac1_pUb1 * dnabound * ktranscr
- Function_for_transcription_of_sod2_by_dnabound_Foxo1_Pa1_Ac1_pUb1(dnabound, dnabound_Foxo1_Pa1_Ac1_pUb1, ktranscr) = dnabound_Foxo1_Pa1_Ac1_pUb1 * dnabound * ktranscr
- Function_for_export_of_inr_RNA(kexp, nucleus, nucleus_RNA_Inr) = nucleus_RNA_Inr * nucleus * kexp
- Function_for_cyto_degr_of_inr_RNA(cytoplasm, cytoplasm_RNA_Inr, kmdeg) = cytoplasm_RNA_Inr * cytoplasm * kmdeg / cytoplasm
- Function_for_translation_of_inr(cytoplasm, cytoplasm_RNA_Inr, ktransl) = cytoplasm_RNA_Inr * cytoplasm * ktransl / cytoplasm
- Function_for_degradation_of_Inr_protein(cytoplasm, cytoplasm_Inr, kpdeg) = cytoplasm_Inr * cytoplasm * kpdeg / cytoplasm
- Function_for_export_of_sod2_RNA(kexp, nucleus, nucleus_RNA_Sod2) = nucleus_RNA_Sod2 * nucleus * kexp
- Function_for_cyto_degr_of_sod2_RNA(cytoplasm, cytoplasm_RNA_Sod2, kmdeg) = cytoplasm_RNA_Sod2 * cytoplasm * kmdeg / cytoplasm
- Function_for_translation_of_sod2(cytoplasm, cytoplasm_RNA_Sod2, ktransl) = cytoplasm_RNA_Sod2 * cytoplasm * ktransl / cytoplasm
- Function_for_degradation_of_Sod2_protein(cytoplasm, cytoplasm_Sod2, kpdeg) = cytoplasm_Sod2 * cytoplasm * kpdeg / cytoplasm

Parameters
Metabolite_35 (Initial for Foxo1_all) = 1.20482e+14

Initial assignments
- Metabolite_35 = Foxo1_all

Events
- event_0000001: when time >= 60, set Akt = 100000 / cytoplasm